CFZ inhibition of PTH-induced osteoclastogenesis
The Proteasome Inhibitor Carfilzomib Suppresses Parathyroid Hormone-induced Osteoclastogenesis through a RANKL-mediated Signaling Pathway. Yanmei Yang, et al. J Biol Chem. 2015 Jul 3;290(27):16918-16928. PMC4505437, F8

Model of CFZ inhibition of PTH-induced osteoclastogenesis. CFZ attenuates PTH-induced RANKL expression and secretion by blocking proteasomal proteolysis of HDAC4 in stromal/osteoblastic cells. Furthermore, CFZ inhibits the degradation of other proteins that activate NF-κB to induce osteoclastogenenic gene expression. The collective effects of CFZ result in blocking PTH-induced osteoclastogenesis. Ub, ubiquitin.

Possible Homo sapiens genes, matched automatically to the figure's text: PTH, TRAF6, HDAC4
